Reaction: UDP-D-glucose + Kaempferol 3-O-glucoside <-> UDP + Kaempferol 3-O-beta-D-glucosyl-(1->2)-beta-D-glucoside (SABIO-RK)